# PqsA (pqsA, PA0996); also called Anthranilate-CoA ligase

Organism: Pseudomonas aeruginosa PAO1
EC: 6.2.1.32
Location: Cytoplasmic Membrane
General function: secondary metabolite biosynthetic process, cofactor biosynthetic process, metabolic process
Specific function: catalytic activity

## Reactions
Anthranilic Acid + Coenzyme A + ATP => AMP + Anthraniloyl-CoA + Diphosphate
anthranilate + ATP + coenzyme A => anthraniloyl-CoA + AMP + diphosphate

## Metabolites
2-Aminobenzoic acid; ATP; Coenzyme A; Anthraniloyl-CoA; AMP; Pyrophosphate

## Gene Ontology
Function: catalytic activity
Process: secondary metabolite biosynthetic process; cofactor biosynthetic process; metabolic process